ASXL1-BAP1 complex
Homo sapiens, CORUM

Functions: protein deubiquitination
Cell line: HeLa S3 cells
Purification: coimmunoprecipitation
Reference: PMID 26416890

Subunits (2):
- ASXL1 (ASXL transcriptional regulator 1): Polycomb group protein ASXL1
- BAP1 (BRCA1 associated deubiquitinase 1): Ubiquitin carboxyl-terminal hydrolase BAP1
